Chga (MGI:MGI:88394)
Organism: Mus musculus
Type: Gene Ontology causal activity model

Annotated activities:
- Chga acts causally upstream of or within protein localization to secretory granule (input Pomc) [direct assay: PMID 16219686]
- Chga has protein binding; input Pomc [physical interaction: PMID 16219686]
- Chga has protein binding; input Scg3 [physical interaction: PMID 16219686]